Isopentenyl diphosphate biosynthesis via DXP pathway in Thermotoga maritima (strain ATCC 43589 / DSM 3109 / JCM 10099 / NBRC 100826 / MSB8)

Class: Isoprenoid biosynthesis

Sub-pathway: isopentenyl diphosphate from 1-deoxy-D-xylulose 5-phosphate
Step 1 of 6: 1-deoxy-D-xylulose 5-phosphate reductoisomerase, gene dxr (TM_0889), UniProt Q9WZZ1, EC 1.1.1.267
  1-deoxy-D-xylulose 5-phosphate + NADPH + H(+) => 2-C-methyl-D-erythritol 4-phosphate + NADP(+) [RHEA:13717]
  Cofactors: Mg(2+), Mn(2+)
  Evidence for the pathway: by sequence model
Step 2 of 6: 2-C-methyl-D-erythritol 4-phosphate cytidylyltransferase, gene ispD (TM_1393), UniProt Q9X1B3, EC 2.7.7.60
  2-C-methyl-D-erythritol 4-phosphate + CTP + H(+) = 4-CDP-2-C-methyl-D-erythritol + diphosphate [RHEA:13429]
  Evidence for the pathway: by sequence model
Step 3 of 6: 4-diphosphocytidyl-2-C-methyl-D-erythritol kinase, gene ispE (TM_1383), UniProt Q9X1A3, EC 2.7.1.148
  4-CDP-2-C-methyl-D-erythritol + ATP = 4-CDP-2-C-methyl-D-erythritol 2-phosphate + ADP + H(+) [RHEA:18437]
  Evidence for the pathway: by sequence model
Step 4 of 6: 2-C-methyl-D-erythritol 2,4-cyclodiphosphate synthase, gene ispF (TM_0647), UniProt Q9WZB5, EC 4.6.1.12
  4-CDP-2-C-methyl-D-erythritol 2-phosphate = 2-C-methyl-D-erythritol 2,4-cyclic diphosphate + CMP [RHEA:23864]
  Cofactors: a divalent metal cation
  Function: Involved in the biosynthesis of isopentenyl diphosphate (IPP) and dimethylallyl diphosphate (DMAPP), two major building blocks of isoprenoid compounds. Catalyzes the conversion of 4-diphosphocytidyl-2-C-methyl-D-erythritol 2-phosphate (CDP-ME2P) to 2-C-methyl-D-erythritol 2,4-cyclodiphosphate (ME-CPP) with a corresponding release of cytidine 5-monophosphate (CMP).
  Evidence for the pathway: by sequence model
Step 5 of 6: 4-hydroxy-3-methylbut-2-en-1-yl diphosphate synthase (flavodoxin), gene ispG (TM_0891), UniProt Q9WZZ3, EC 1.17.7.3
  (2E)-4-hydroxy-3-methylbut-2-enyl diphosphate + oxidized [flavodoxin] + H2O + 2 H(+) = 2-C-methyl-D-erythritol 2,4-cyclic diphosphate + reduced [flavodoxin] [RHEA:43604]
  Cofactors: [4Fe-4S] cluster
  Evidence for the pathway: by sequence model
Step 6 of 6: 4-hydroxy-3-methylbut-2-enyl diphosphate reductase, gene ispH (TM_1444), UniProt Q9X1F7, EC 1.17.7.4
  isopentenyl diphosphate + 2 oxidized [2Fe-2S]-[ferredoxin] + H2O = (2E)-4-hydroxy-3-methylbut-2-enyl diphosphate + 2 reduced [2Fe-2S]-[ferredoxin] + 2 H(+) [RHEA:24488]
  dimethylallyl diphosphate + 2 oxidized [2Fe-2S]-[ferredoxin] + H2O = (2E)-4-hydroxy-3-methylbut-2-enyl diphosphate + 2 reduced [2Fe-2S]-[ferredoxin] + 2 H(+) [RHEA:24825]
  Cofactors: [4Fe-4S] cluster
  Function: Catalyzes the conversion of 1-hydroxy-2-methyl-2-(E)-butenyl 4-diphosphate (HMBPP) into a mixture of isopentenyl diphosphate (IPP) and dimethylallyl diphosphate (DMAPP). Acts in the terminal step of the DOXP/MEP pathway for isoprenoid precursor biosynthesis.
  Evidence for the pathway: by sequence model
